Reaction: L-argininium(1+) (CHEBI:32682) + glycine zwitterion (CHEBI:57305) => guanidinoacetic acid zwitterion (CHEBI:57742) + L-ornithinium(1+) (CHEBI:46911)

Catalytic residues:
- Asp170 (Asp170 in PDB 1jdw chain A, CATH 3.75.10.10): electrostatic stabiliser, hydrogen bond acceptor
- Asp254 (Asp254 in PDB 1jdw chain A, CATH 3.75.10.10): activator, electrostatic stabiliser, hydrogen bond acceptor
- Cys407 (Cys407 in PDB 1jdw chain A, CATH 3.75.10.10): hydrogen bond acceptor, hydrogen bond donor, nucleofuge, nucleophile, proton acceptor, proton donor
- His303 (His303 in PDB 1jdw chain A, CATH 3.75.10.10): hydrogen bond acceptor, hydrogen bond donor, proton acceptor, proton donor
- Asp305 (Asp305 in PDB 1jdw chain A, CATH 3.75.10.10): electrostatic stabiliser, hydrogen bond acceptor

Mechanism proposal 1 (rating 3 of 3): The reaction comprises of two steps, both involving nucleophilic attack. The first step starts by the addition of the carbon atom of the guanidino group of L-Arg to the thiol group of Cys407 of the enzyme, and donation of the thiol proton to the L-Arg substrate. The thiol group of C407 forms a covalently bound intermediate with the carbon atom of the guanidino group, and donates its proton to the imino group of the arginine substrate. Hydrogen bonds and salt linkage of the guanidino nitrogens to Asp170 and Asp305 enhance the electrophilicity of the guanidino-carbon atom, and a potential hydrogen bond of the epsilon-imino nitrogen to His303 supports proton transfer to this atom. Subsequently the bond between the epsilon-imino group and the amidino-carbon atom is broken to generate L-Orn. The second step starts with a proton transfer from the positively charged Gly substrate to His303 and a nucleophilic attack of the lone electron pair of the Gly nitrogen atom at the carbon atom of the bound amidino group. This is followed by the formation of a tetrahedral adduct and its collapse by cleavage of the amidino-carbon-sulfur bond to generate guanidinoacetic acid. The amidino-carbon atom of the arginine substrate is placed between the thiol group of the cysteine residue and the imino group of the histidine residue. The arginine is fixed tightly to the active site by formation of hydrogen bonds between the amidino nitrogen atoms and the carboxyl groups of aspartate residues 170 and 305. These orient the substrate's guanidino group such that the sulphur atom of CYS 407, the guanidino-carbon atom and the nitrogen atom of HIS 303 are in a line orthogonal to the plane of the guanidino group.
Step 1. The substrate arginine deprotonates Cys407, which initiates a nucleophilic attack on the guanido carbon of the arginine in a substitution reaction which eliminates ornithine.
Step 2. His303 deprotonates the amine of the substrate glycine, which initiates a nucleophilic attack on the covalently bound carbon in a substitution reaction, eliminating Cys407, which deprotonates the substrate glycine.
Step 3. Water deprotonates His303 in an inferred return step.
Chemical components: enzyme-substrate complex formation, intermediate terminated, inferred reaction step, overall product formed, bimolecular nucleophilic substitution, native state of enzyme regenerated, enzyme-substrate complex cleavage, intermediate collapse, overall reactant used, intermediate formation, proton transfer
References: (PMID:11504612); (PMID:9218780); (PMID:26210755); doi:10.1111/j.1432-1033.1997.00483.x; doi:10.1074/jbc.274.5.3026

The enzyme is glycine amidinotransferase (EC 2.1.4.1), M-CSA entry 18. Reference protein: GATM (P50440) of Homo sapiens (Human).
Glycine amidinotransferase, also known as L-arginine:glycine amidinotransferase (AT) catalyses the committed step in creatine biosynthesis. The enzyme does this by forming guanidinoacetic acid, the immediate precursor of creatine. Both creatine and its phosphorylated form play an essential role in the energy metabolism of muscle and nerve tissues, acting as a dynamic reservoir of high-energy phosphate which buffers the rapid fluctuations of the ATP/ADP ratio during muscle and nerve action.
